# hydrogen peroxide
Type: small molecule
Organism: Homo sapiens
Identifier: CHEBI:16240

Targets:
hydrogen peroxide (small molecule) up-regulates MAPK7 (indirect). PMID 11782488
hydrogen peroxide (small molecule) up-regulates ROS (stimulus) (indirect). PMID 35681445
hydrogen peroxide (small molecule) up-regulates TXN by chemical activation. PMID 15556622
hydrogen peroxide (small molecule) up-regulates the activity of KEAP1 by chemical modification at CYS613, CYS624, CYS226, CYS622. PMID 32284348